Organism: Homo sapiens

Complexes listed under this subunit:
- [this subunit] x2 [PDB; PDB:8yzk, PDB:9ima]

Subunit: GPRC5D